The breast tumor vs mammary gland serial-omics experiment
Serial-omics of P53−/−, Brca1−/− Mouse Breast Tumor and Normal Mammary Gland. Susanne B. Breitkopf, et al. Sci Rep. 2017;7:14503. PMC5674068, F10

Model of the breast tumor vs mammary gland serial-omics experiment. The MTBE liquid-liquid extraction of the solid protein fraction revealed an active mTOR pathway and regulation on transcription and splicing in the breast tumor. Proteins involved in lipid metabolism were found to be downregulated in breast tumor. The top layer lipid fraction exposed a reduction in lipid biosynthesis and triglyceride levels but an increase in phospholipid levels in breast tumor. The middle layer revealed higher levels of polar metabolites in the urea cycle, TCA cycle and the amino acids in the breast tumor, however, the pentose phosphate pathway and many glycolytic intermediates were reduced in breast tumors.

Text mining of the figure suggests these Homo sapiens genes: GRB2, AKT1, MTOR, RICTOR, FASN, ACACA, SEA, TG, PC, FABP4
